EC 2.7.1.36: mevalonate kinase (BRENDA) (part 1 of 5)
Reaction: ATP + (R)-mevalonate = ADP + (R)-5-phosphomevalonate
Class: Transferases > Transferring phosphorus-containing groups > Phosphotransferases with an alcohol group as acceptor
Synonyms: ATP: mevalonate 5-phosphotransferase, ATP:mevalonate 5-phosphotransferase, kinase, mevalonate (phosphorylating), mevalonate 5-phosphotransferase, mevalonate phosphokinase, mevalonic acid kinase, mevalonic kinase, MVA kinase, MVK, SSO0383
BRENDA pathways: mevalonate metabolism
KEGG pathways: Biosynthesis of secondary metabolites; Terpenoid backbone biosynthesis
MetaCyc pathways: isoprene biosynthesis II (engineered); mevalonate pathway I (eukaryotes and bacteria); mevalonate pathway II (haloarchaea); mevalonate pathway IV (archaea)

Protein:
- Saccharomyces cerevisiae, Oryctolagus cuniculus, Agave americana, Cucumis melo, Kalanchoe crenata, Pinus pinaster, Pinus radiata, Rattus norvegicus, Staphylococcus aureus, Sus scrofa, Ricinus communis, Sarcophaga bullata, Hevea brasiliensis, Phaseolus vulgaris, Gallus gallus, Homo sapiens, Methanocaldococcus jannaschii, Arabidopsis thaliana, Catharanthus roseus, Nepeta cataria, Parthenium argentatum, Spinacia oleracea, Enterococcus faecalis, Trypanosoma brucei, Streptococcus pneumoniae, Pinus strobus, Mus musculus, Escherichia coli, Methanosarcina mazei, Aedes aegypti, Trypanosoma evansi, Trypanosoma evansi 29-19 [Tchen 1958, Markley 1961, Porter 1985, Soler 1979, Shewry 1973, Goodfellow 1971, Soong Lee 1983, Gray 1972, Gray 1973a, Tanaka 1990, Suarez 1977, Soong Lee 1984, Garcia-Peregrin 1973, Williamson 1965, Suarez 1974, Gray 1973b, Hinson 1997, Potter 1997a, Bishop 1998, Huang 1999, Schulte 2000b, Houten 2000, Rios 2001, Cho 2001, Houten 2002]
- further papers [Fu 2002, Chu 2003a, Chu 2003b, Voynova 2004, Hogenboom 2004, Chu 2003c, Hedl 2004, Sgraja 2007, Hoffmann 2005, Qiu 2006, Andreassi 2007, Tang 2006, Murphy 2007, Chu 2007, Kuijk 2008, Ikeda 2008, Nair 2008, van der hilst 2008, Anthony 2008, Wang 2007, Marcuzzi 2008, Ammouri 2007, Potter 1997b, Takase 2009, Primak 2011]
- further papers [Nyati 2015, Duarte 2018, Miller 2018]
- (L.) G. Don; Catharanthus roseus [Schulte 2000a]
- enhanced and inappropriate expression of mevalonate kinase may lead to increased metabolism of mevalonate and phosphorylation of hitherto unknown cellular proteins; Homo sapiens [Graef 1995]
- flesh fly; Sarcophaga bullata [Porter 1985]
- french bean; Phaseolus vulgaris [Porter 1985]
- french population; Homo sapiens [Steichen 2009]
- hog; Sus scrofa [Porter 1985]
- murine model of hyper-IgD syndrome; Mus musculus [Hager 2007]
- orange; Citrus sp. [Porter 1985]
- patient wih mevalonate kinase deficiency; Homo sapiens [Nevyjel 2007]
- patient with hyperimmunoglobulinemia D and periodic fever syndrome; Homo sapiens [Topaloglu 2008]
- patient with mevalonate kinase deficiency; Homo sapiens [Lequerre 2007]
- patients with Behcets disease; Homo sapiens [Kone-Paut 2007]
- patients with hyperimmunoglobulinemia D and periodic fever syndrome; Homo sapiens [Sornsakrin 2008]
- patients with mevalonic aciduria; Homo sapiens [Breton Martinez 2007]
- pumpkin; Cucurbita pepo [Porter 1985]
- rubber tree; Hevea brasiliensis [Porter 1985]
- A0A165UDJ0; Trypanosoma cruzi [Bahia 2017]
- A0A1S6KJR4 (plant samples obtained from 18-year-old trees of Ginkgo biloba growing in the Ginkgo garden of Yangtze University, Hubei, China (around N30.35, E112.14)); Ginkgo biloba [Chen 2017]
- MVK (M1F2U2); Bacopa monnieri [Kumari 2015]
- Mvk (P17256); Rattus norvegicus [Houten 2000, Fu 2008]
- MVK (Q03426); Homo sapiens [Fu 2008, Li 2020, Glinos 2018]
- MVK (Q03426) (mevalonate kinase deficiency causes mevalonic aciduria, hyperimmunoglobuinemia D and periodic fever syndrome); Homo sapiens [Houten 2000]
- mvk (Q58487); Methanocaldococcus jannaschii, Methanocaldococcus jannaschii DSM 2661 [Yang 2002]
- mvk (Q8DR51); Streptococcus pneumoniae [Kudoh 2009]
- mvk (Q8PW39); Methanosarcina mazei [Zhuang 2012]
- mvk (Q980D2); Saccharolobus solfataricus, Saccharolobus solfataricus P2 [Nishimura 2013]
- Mvk (Q9R008); Mus musculus [Schirra 2007]
- Q4Q6K7; Leishmania major [Sgraja 2007]
- Tc00.1047053436521.9 (Q4CLD0); Trypanosoma cruzi, Trypanosoma cruzi CL Brener [Ferreira 2016]

Reaction and mechanism:
- ATP + (R)-mevalonate = ADP + (R)-5-phosphomevalonate (catalytic reaction mechanism, substrate binding structure involves key residue His25 in a deep cavity lined by highly conserved residues, Lys18, Asp155, Val202, and Thr283 are involved in catalysis); Leishmania major [Sgraja 2007]
- ATP + (R)-mevalonate = ADP + (R)-5-phosphomevalonate (role for residue E193 in interacting with the cation of the MgATP substrate, and for D204 as the catalytic base that facilitates deprotonation of the C5 hydroxyl of mevalonic acid); Homo sapiens [Potter 1997b]
- ATP + (R)-mevalonate = ADP + (R)-5-phosphomevalonate (sequential mechanism); Sus scrofa, Enterococcus faecalis [Porter 1985, Hedl 2004]

Natural substrates and products:
- mevalonate kinase is directly involved in regulation of luteinizing hormone receptor expression; Homo sapiens [Wang 2007]
- the enzyme catalyzes a step in the isoprenoid biosynthetic pathway, which leads to a huge number of compounds that play important roles in plant growth and development; Pinus strobus [Tang 2006]
- the enzyme is involved in the modified mevalonate pathway. The recombinant protein is active. However in vitro conversion of the intermediates in the classical and modified pathways by cell-free extract from Sulfolobus solfataricus indicates that only the classical pathway likely works in the organism; Saccharolobus solfataricus, Saccharolobus solfataricus P2 [Nishimura 2013]
- ATP + (R)-mevalonate -> ADP + (R)-5-phosphomevalonate; Homo sapiens, Streptococcus pneumoniae, Bacopa monnieri, Trypanosoma cruzi, Trypanosoma cruzi CL Brener, Ginkgo biloba, Trypanosoma evansi, Trypanosoma evansi 29-19, Methanosarcina mazei [Hoffmann 2005, Kudoh 2009, Kumari 2015, Ferreira 2016, Chen 2017, Li 2020, Bahia 2017, Duarte 2018, Glinos 2018, Miller 2018]
- ATP + (R)-mevalonate -> ADP + (R)-5-phosphomevalonate (100% activity with ATP); Aedes aegypti [Nyati 2015]
- ATP + (R)-mevalonate -> ADP + (R)-5-phosphomevalonate (a step in the mevalonate pathway, overview); Rattus norvegicus [Qiu 2006]
- ATP + (R)-mevalonate -> ADP + (R)-5-phosphomevalonate (a step in the production of farnesyldiphosphate and geranylgeranyl diphosphate, overview); Mus musculus [Takase 2009]
- ATP + (R)-mevalonate -> ADP + (R)-5-phosphomevalonate (involved in cholesterol synthesis); Rattus norvegicus, Homo sapiens [Voynova 2004, Hogenboom 2004]
- ATP + (R)-mevalonate -> ADP + (R)-5-phosphomevalonate (involved in cholesterol synthesis, decreased enzyme activity involved in mevalonic aciduria and hyperimmunoglobulin D syndrome); Homo sapiens [Voynova 2004]
- ATP + (R)-mevalonate -> ADP + (R)-5-phosphomevalonate (involved in cholesterol, steroid hormones und terpenoids synthesis); Rattus norvegicus [Chu 2003c]
- ATP + (R)-mevalonate -> ADP + (R)-5-phosphomevalonate (involved in isopentenyl diphosphate synthesis); Staphylococcus aureus, Enterococcus faecalis [Voynova 2004, Hedl 2004]
- ATP + (R)-mevalonate -> ADP + (R)-5-phosphomevalonate (the enzyme catalyzes a step in the isoprenoid biosynthetic pathway via the essential intermediate 5-diphosphomevalonate); Streptococcus pneumoniae [Andreassi 2007]
- ATP + (R)-mevalonate <=> ADP + (R)-5-phosphomevalonate; Trypanosoma brucei, Leishmania major [Sgraja 2007]
- ATP + mevalonate -> ADP + phosphomevalonate (enzyme may play a key role in regulating cholesterol biosynthesis); Rattus norvegicus [Tanaka 1990]
- ATP + mevalonate -> ADP + phosphomevalonate (involved in mevalonate pathway of terpenoid biosynthesis); Methanocaldococcus jannaschii [Huang 1999]
- ATP + mevalonate -> ADP + phosphomevalonate (mevalonate kinase is probably involved in regulation of cholesterol biosynthesis); Homo sapiens [Bishop 1998]
- ATP + mevalonate -> ADP + phosphomevalonate (part of the cholesterol and nonsterol isoprene biosynthetic pathway); Homo sapiens [Hinson 1997]
- ATP + mevalonate -> ADP + phosphomevalonate (via mevalonate pathway involved in isoprenoid biosynthesis); Catharanthus roseus [Schulte 2000a]

Substrates and products:
- a coupled assay method is performed using lactic dehydrogenase and pyruvate kinase. Specific activity of the three different oligomeric states of purified TeMVK is evaluated using a fluorescence-based assay. TeMVK is highly active only in its tetrameric form; Trypanosoma evansi, Trypanosoma evansi 29-19 [Duarte 2018]
- analysis of substrate and product binding by archaeal mevalonate kinase compared to eukaryotic enzymes, a striking lack of direct interactions between this archaeal MK and its substrate is detected, substrate-binding site structure, overview; Methanosarcina mazei [Miller 2018]
- the recombinant enzyme phosphorylates racemic vinyl, ethyl, n-propyl, n-butyl, i-butyl, 2-propenyl, allyl, ethynyl, and 1-propynyl mevalonate lactone analogues, that are diphosphorylated by phosphomevalonate kinase, EC 2.7.4.2, in a second step, overview; Streptococcus pneumoniae [Kudoh 2009]
- adenosine 5'-O-(1-thio-triphosphate) + mevalonate -> adenosine 5'-O-(1-thio-diphosphate) + 5-phosphomevalonate (40% of activity with ATP in the presence of 2 mM Mg2+); Sus scrofa [Soong Lee 1984]
- adenosine 5'-O-(2-thio-triphosphate) + mevalonate -> adenosine 5'-O-(2-thio-diphosphate) + 5-phosphomevalonate (54% of activity with ATP in the presence of 2 mM Mg2+); Sus scrofa [Soong Lee 1984]
- adenosine 5'-O-(3-thio-triphosphate) + mevalonate -> adenosine 5'-O-(3-thio-diphosphate) + 5-phosphomevalonate (4% of activity with ATP in the presence of 2 mM Mg2+); Sus scrofa [Soong Lee 1984]
- ADP + mevalonate -> ?; Ricinus communis, Phaseolus vulgaris [Shewry 1973, Gray 1973a]
- ATP + (R)-mevalonate -> ADP + (R)-5-phosphomevalonate; Sus scrofa, Rattus norvegicus, Staphylococcus aureus, Homo sapiens, Enterococcus faecalis, Methanocaldococcus jannaschii, Mus musculus, Methanosarcina mazei, Methanocaldococcus jannaschii DSM 2661 [Porter 1985, Soong Lee 1983, Tanaka 1990, Voynova 2004, Hogenboom 2004, Chu 2003c, Hedl 2004, Qiu 2006, Fu 2008, Chu 2007, Takase 2009, Zhuang 2012, Primak 2011, Yang 2002]
- ATP + (R)-mevalonate -> ADP + (R)-5-phosphomevalonate (substrate binding structure, overview); Streptococcus pneumoniae [Andreassi 2007]
- ATP + (R)-mevalonate -> ADP + (R)-5-phosphomevalonate (the enzyme is involved in the modified mevalonate pathway. The recombinant protein is active. However in vitro conversion of the intermediates in the classical and modified pathways by cell-free extract from Sulfolobus solfataricus indicates that only the classical pathway likely works in the organism); Saccharolobus solfataricus, Saccharolobus solfataricus P2 [Nishimura 2013]
- ATP + mevalonate -> ADP + phosphomevalonate; Phaseolus vulgaris, Staphylococcus aureus, Rattus norvegicus, Saccharomyces cerevisiae, Oryctolagus cuniculus, Pinus radiata, Citrus sp., Cucurbita pepo, Hevea brasiliensis, Cucumis melo, Sarcophaga bullata, Pinus pinaster, Agave americana, Kalanchoe crenata, Ricinus communis, Gallus gallus, Homo sapiens, Methanocaldococcus jannaschii, Catharanthus roseus, Spinacia oleracea, Arabidopsis thaliana, Nepeta cataria, Parthenium argentatum [Porter 1985, Shewry 1973, Goodfellow 1971, Gray 1972, Gray 1973a, Tanaka 1990, Garcia-Peregrin 1973, Gray 1973b, Hinson 1997, Potter 1997a, Huang 1999, Schulte 2000a, Schulte 2000b, Houten 2000, Rios 2001, Cho 2001, Chu 2003a, Chu 2003b, Voynova 2004, Potter 1997b]
- ATP + mevalonate -> ADP + phosphomevalonate (ATP is the most effective phosphate donor); Rattus norvegicus, Agave americana [Soong Lee 1983, Suarez 1977]
- ATP + mevalonate -> ADP + phosphomevalonate (ATPgammaS, ATPalphaS and ATPbetaS can act as substrates in presence of different activating divalent metal cations, in the presence of Mg2+ the R diastereomers of both ATPalphaS and ATPbetaS are the preferred substrates, in presence of Cd2+ the S diastereomers are more active); Sus scrofa [Soong Lee 1984]
- ATP + mevalonate -> ADP + phosphomevalonate (no activity with ADP); Saccharomyces cerevisiae, Hevea brasiliensis [Tchen 1958, Williamson 1965]
- ATP + mevalonate -> ADP + phosphomevalonate (no activity with CTP); Hevea brasiliensis [Williamson 1965]
- ATP + mevalonate -> ADP + phosphomevalonate (no activity with GTP); Hevea brasiliensis, Pinus pinaster [Williamson 1965, Suarez 1974]
- ATP + mevalonate -> ADP + phosphomevalonate (no activity with ITP, UTP and ADP); Pinus pinaster [Suarez 1974]
- ATP + mevalonate -> ADP + phosphomevalonate (stereospecific reaction with R-mevalonate); Sus scrofa [Porter 1985]
- ATP + mevalonate => ADP + phosphomevalonate (ATP is the most effective phosphate donor); Sus scrofa [Soong Lee 1983]
- ATP + mevalonate ATP is the most effective phosphate donor; products: ADP + phosphomevalonate; Oryctolagus cuniculus [Markley 1961]
- ATP + mevalonate no activity with ADP, GTP and UTP; products: ADP + phosphomevalonate; Oryctolagus cuniculus [Markley 1961]
- Ca-adenosine 5'-O-(2-thio-(R)-triphosphate) + (R)-mevalonate -> ?; Sus scrofa [Soong Lee 1984]
- Ca-adenosine 5'-O-(2-thio-(S)-triphosphate) + (R)-mevalonate -> ?; Sus scrofa [Soong Lee 1984]
- Cd-adenosine 5'-O-(1-thio-(R)-triphosphate) + (R)-mevalonate -> ?; Sus scrofa [Soong Lee 1984]
- Cd-adenosine 5'-O-(1-thio-(S)-triphosphate) + (R)-mevalonate -> ?; Sus scrofa [Soong Lee 1984]
- Cd-adenosine 5'-O-(2-thio-(R)-triphosphate) + (R)-mevalonate -> ?; Sus scrofa [Soong Lee 1984]
- Cd-adenosine 5'-O-(2-thio-(S)-triphosphate) + (R)-mevalonate -> ?; Sus scrofa [Soong Lee 1984]
- Co-adenosine 5'-O-(1-thio-(R)-triphosphate) + (R)-mevalonate -> ?; Sus scrofa [Soong Lee 1984]
- Co-adenosine 5'-O-(1-thio-(S)-triphosphate) + (R)-mevalonate -> ?; Sus scrofa [Soong Lee 1984]
- Co-adenosine 5'-O-(2-thio-(R)-triphosphate) + (R)-mevalonate -> ?; Sus scrofa [Soong Lee 1984]
- Co-adenosine 5'-O-(2-thio-(S)-triphosphate) + (R)-mevalonate -> ?; Sus scrofa [Soong Lee 1984]
- CTP + (R)-mevalonate -> CDP + (R)-5-phosphomevalonate; Enterococcus faecalis [Hedl 2004]
- CTP + (R)-mevalonate -> CDP + (R)-5-phosphomevalonate (5% activity with GTP compared to ATP); Aedes aegypti [Nyati 2015]
- CTP + mevalonate -> CDP + phosphomevalonate; Saccharomyces cerevisiae [Tchen 1958]
- CTP + mevalonate -> CDP + phosphomevalonate (18% of activity with ATP); Sus scrofa [Soong Lee 1983]
- CTP + mevalonate -> CDP + phosphomevalonate (weak activity); Phaseolus vulgaris [Gray 1973a]
- dATP + mevalonate -> dADP + phosphomevalonate (67% of the activity with ATP); Sus scrofa [Soong Lee 1983]
- dCTP + mevalonate -> dCDP + phosphomevalonate (17% of the activity with ATP); Sus scrofa [Soong Lee 1983]
- dGTP + mevalonate -> dGDP + phosphomevalonate (17% of the activity with ATP); Sus scrofa [Soong Lee 1983]
- GTP + (R)-mevalonate -> GDP + (R)-5-phosphomevalonate; Enterococcus faecalis [Hedl 2004]
- GTP + (R)-mevalonate -> GDP + (R)-5-phosphomevalonate (15% activity with GTP compared to ATP); Aedes aegypti [Nyati 2015]
- GTP + mevalonate -> GDP + phosphomevalonate; Saccharomyces cerevisiae, Agave americana [Tchen 1958, Suarez 1977]
- GTP + mevalonate -> GDP + phosphomevalonate (18% of the activity with ATP); Sus scrofa [Soong Lee 1983]
- GTP + mevalonate -> GDP + phosphomevalonate (weak activity); Phaseolus vulgaris [Gray 1973a]
- ITP + (R)-mevalonate -> IDP + (R)-5-phosphomevalonate; Enterococcus faecalis [Hedl 2004]
- ITP + mevalonate -> IDP + phosphomevalonate; Ricinus communis, Phaseolus vulgaris, Agave americana [Shewry 1973, Gray 1973a, Suarez 1977]
- ITP + mevalonate -> IDP + phosphomevalonate (88% of activity with ATP); Sus scrofa [Soong Lee 1983]
- ITP + mevalonate -> IDP + phosphomevalonate (as effective as ATP); Hevea brasiliensis [Williamson 1965]
- ITP + mevalonate 36% of activity with ATP; products: IDP + phosphomevalonate; Oryctolagus cuniculus [Markley 1961]
- Mg-adenosine 5'-O-(1-thio-(R)-triphosphate) + (R)-mevalonate -> ?; Sus scrofa [Soong Lee 1984]
- Mg-adenosine 5'-O-(1-thio-(S)-triphosphate) + (R)-mevalonate -> ?; Sus scrofa [Soong Lee 1984]
- Mg-adenosine 5'-O-(2-thio-(R)-triphosphate) + (R)-mevalonate -> ?; Sus scrofa [Soong Lee 1984]
- Mg-adenosine 5'-O-(2-thio-(S)-triphosphate) + (R)-mevalonate -> ?; Sus scrofa [Soong Lee 1984]
- Mn-adenosine 5'-O-(2-thio-(R)-triphosphate) + (R)-mevalonate -> ?; Sus scrofa [Soong Lee 1984]
- Mn-adenosine 5'-O-(2-thio-(S)-triphosphate) + (R)-mevalonate -> ?; Sus scrofa [Soong Lee 1984]
- Ni-adenosine 5'-O-(2-thio-(R)-triphosphate) + (R)-mevalonate -> ?; Sus scrofa [Soong Lee 1984]
- Ni-adenosine 5'-O-(2-thio-(S)-triphosphate) + (R)-mevalonate -> ?; Sus scrofa [Soong Lee 1984]
- TTP + (R)-mevalonate -> TDP + (R)-5-phosphomevalonate; Enterococcus faecalis [Hedl 2004]
- TTP + (R)-mevalonate -> TDP + (R)-5-phosphomevalonate (11% activity with GTP compared to ATP); Aedes aegypti [Nyati 2015]
- TTP + mevalonate -> TDP + phosphomevalonate (15% of the activity with ATP); Sus scrofa [Soong Lee 1983]
- UTP + (R)-mevalonate -> UDP + (R)-5-phosphomevalonate; Enterococcus faecalis [Hedl 2004]
- UTP + mevalonate -> UDP + phosphomevalonate; Saccharomyces cerevisiae, Phaseolus vulgaris, Agave americana [Tchen 1958, Gray 1973a, Suarez 1977]
- UTP + mevalonate -> UDP + phosphomevalonate (61% of the activity with ATP); Sus scrofa [Soong Lee 1983]
- UTP + mevalonate -> UDP + phosphomevalonate (weak activity); Hevea brasiliensis [Williamson 1965]
- XTP + mevalonate -> XDP + phosphomevalonate (27% of the activity with ATP); Sus scrofa [Soong Lee 1983]
- Zn-adenosine 5'-O-(2-thio-(R)-triphosphate) + (R)-mevalonate -> ?; Sus scrofa [Soong Lee 1984]
- Zn-adenosine 5'-O-(2-thio-(S)-triphosphate) + (R)-mevalonate -> ?; Sus scrofa [Soong Lee 1984]

References:
[Tchen 1958] Tchen, T.T. Mevalonic kinase: purification and properties (1958), J. Biol. Chem., 233, 1100-1103.
[Markley 1961] Markley, K.; Smallan, E. Mevalonic kinase in rabbit liver (1961), Biochim. Biophys. Acta, 47, 327-335.
[Porter 1985] Porter, J.W. Mevalonate kinase (1985), Methods Enzymol., 110, 71-78.
[Soler 1979] Soler, M.; Jabalquinto, A.M.; Beytia, E. Hog liver mevalonate kinase: inactivation by pyridoxal-5-phosphate and evidence of dead-end inhibition by one of the substrates (1979), Int. J. Biochem., 10, 931-935.
[Shewry 1973] Shewry, P.R.; Stobart, A.K. Properties of castor bean mevalonic acid kinase (1973), Plant Sci. Lett., 1, 473-477.
[Goodfellow 1971] Goodfellow, R.D.; Barnes, F.J. Mevalonate kinase from the larva of the fleshfly, Sarcophaga bullata (1971), Insect Biochem., 1, 271-282.
[Soong Lee 1983] Soong Lee, C.; O'Sullivan, W.J. An improved purification procedure, an alternative assay and activation of mevalonate kinase by ATP (1983), Biochim. Biophys. Acta, 747, 215-224.
[Gray 1972] Gray, J.C.; Kekwick, R.G.O. The inhibition of plant mevalonate kinase preparations by prenyl pyrophosphates (1972), Biochim. Biophys. Acta, 279, 290-296.
[Gray 1973a] Gray, J.C.; Kekwick, R.G.O. Mevalonate kinase in green leaves and etiolated cotyledons of the french bean Phaseolus vulgaris (1973), Biochem. J., 133, 335-347.
[Tanaka 1990] Tanaka, R.D.; Schafer, B.L.; Lee, L.Y.; Freudenberger, J.S.; Mosley, S.T. Purification and regulation of mevalonate kinase from rat liver (1990), J. Biol. Chem., 265, 2391-2398.
[Suarez 1977] Suarez, D.; Garcia-Peregrin, E. Properties and partial purification of mevalonate kinase from Agave americana (1977), Phytochemistry, 16, 661-665.
[Soong Lee 1984] Soong Lee, C.; O'Sullivan, W.J.O. Phosphorothioate analogues of adenosine triphosphate as substrates of the mevalonate kinase reaction (1984), Biochim. Biophys. Acta, 787, 131-137.
[Garcia-Peregrin 1973] Garcia-Peregrin, E.; Suarez, M.D.; Mayor, F. Isolation of two fractions with mevalonate kinase activity from Pinus pinaster and Agave americana (1973), FEBS Lett., 30, 15-17.
[Williamson 1965] Williamson, I.P.; Kekwick, R.G.O. The formation of 5-phosphomevalonate by mevalonate kinase in Hevea brasiliensis latex (1965), Biochem. J., 96, 862-871.
[Suarez 1974] Suarez, D.; Garcia-Peregrin, E.; Mayor, F. Mevalonate kinase from Pinus pinaster seedlings (1974), Phytochemistry, 13, 1059-1063.
[Gray 1973b] Gray, J.C.; Kekwick, R.G.O. An assessment of some molecular parameters of mevalonate kinase from plant and animal sources (1973), Arch. Biochem. Biophys., 159, 458-462.
[Graef 1995] Graef, E.; Caselmann, W.H.; Hofschneider, P.H.; Koshy, R. Enzymic properties of overexpressed HBV-mevalonate kinase fusion proteins and mevalonate kinase proteins in the human hepatoma cell line PLC/PRF/5 (1995), Virology, 208, 696-703.
[Hinson 1997] Hinson, D.D.; Chambliss, K.L.; Toth, M.J.; Tanaka, R.D.; Gibson, K.M. Post-translational regulation of mevalonate kinase by intermediates of the cholesterol and nonsterol isoprene biosynthetic pathways (1997), J. Lipid Res., 38, 2216-2223.
[Potter 1997a] Potter, D.; Wojnar, J.M.; Narasimhan, C.; Miziorko, H.M. Identification and functional characterization of an active-site lysine in mevalonate kinase (1997), J. Biol. Chem., 272, 5741-5746.
[Bishop 1998] Bishop, R.W.; Chambliss, K.L.; Hoffmann, G.F.; Tanaka, R.D.; Gibson, K.M. Characterization of the mevalonate kinase 5'-untranslated region provides evidence for coordinate regulation of cholesterol biosynthesis (1998), Biochem. Biophys. Res. Commun., 242, 518-524.
[Huang 1999] Huang, K.X.; Scott, A.I.; Bennett, G.N. Overexpression, purification, and characterization of the thermostable mevalonate kinase from Methanococcus jannaschii (1999), Protein Expr. Purif., 17, 33-40.
[Schulte 2000a] Schulte, A.E.; van der Heijden, R.; Verpoorte, R. Purification and characterization of mevalonate kinase from suspension-cultured cells of Catharanthus roseus (L.) G. Don (2000), Arch. Biochem. Biophys., 378, 287-298.
[Schulte 2000b] Schulte, A.E.; Llamas Duran, E.M.; Van der Heijden, R.; Verpoorte, R. Mevalonate kinase activity in Catharanthus roseus plants and suspension cultured cells (2000), Plant Sci., 150, 59-69.
[Houten 2000] Houten, S.M.; Wanders, R.J.; Waterham, H.R. Biochemical and genetic aspects of mevalonate kinase and its deficiency (2000), Biochim. Biophys. Acta, 1529, 19-32.
[Rios 2001] Rios, S.E.; Cho, Y.K.; Miziorko, H.M. Characterization of mevalonate kinase V377I, a mutant implicated in defective isoprenoid biosynthesis and HIDS/periodic fever syndrome (2001), Biochim. Biophys. Acta, 1531, 165-168.
[Cho 2001] Cho, Y.K.; Rios, S.E.; Kim, J.J.; Miziorko, H.M. Investigation of invariant serine/threonine residues in mevalonate kinase. Tests of the functional significance of a proposed substrate binding motif and a site implicated in human inherited disease (2001), J. Biol. Chem., 276, 12573-12578.
[Houten 2002] Houten, S.M.; Frenkel, J.; Rijkers, G.T.; Wanders, R.J.; Kuis, W.; Waterham, H.R. Temperature dependence of mutant mevalonate kinase activity as a pathogenic factor in hyper-IgD and periodic fever syndrome (2002), Hum. Mol. Genet., 11, 3115-3124.
[Fu 2002] Fu, Z.; Wang, M.; Potter, D.; Miziorko, H.M.; Kim, J.J. The structure of a binary complex between a mammalian mevalonate kinase and ATP: insights into the reaction mechanism and human inherited disease (2002), J. Biol. Chem., 277, 18134-18142.
[Chu 2003a] Chu, X.; Li, D. Cloning, expression, and purification of His-tagged rat mevalonate kinase (2003), Protein Expr. Purif., 27, 165-170.
[Chu 2003b] Chu, X.; Liu, X.; Yau, M.; Leung, Y.C.; Li, D. Expression and purification of Arg196 and Lys272 mutants of mevalonate kinase from Methanococcus jannaschii (2003), Protein Expr. Purif., 30, 210-218.
[Voynova 2004] Voynova, N.E.; Rios, S.E.; Miziorko, H.M. Staphylococcus aureus mevalonate kinase: isolation and characterization of an enzyme of the isoprenoid biosynthetic pathway (2004), J. Bacteriol., 186, 61-67.
[Hogenboom 2004] Hogenboom, S.; Tuyp, J.J.; Espeel, M.; Koster, J.; Wanders, R.J.; Waterham, H.R. Mevalonate kinase is a cytosolic enzyme in humans (2004), J. Cell Sci., 117, 631-639.
[Chu 2003c] Chu, X.; Li, D. Expression, purification, and characterization of His20 mutants of rat mevalonate kinase (2003), Protein Expr. Purif., 32, 75-82.
[Hedl 2004] Hedl, M.; Rodwell, V.W. Enterococcus faecalis mevalonate kinase (2004), Protein Sci., 13, 687-693.
[Sgraja 2007] Sgraja, T.; Smith, T.K.; Hunter, W.N. Structure, substrate recognition and reactivity of Leishmania major mevalonate kinase (2007), BMC Struct. Biol., 7, 20.
[Hoffmann 2005] Hoffmann, F.; Lohse, P.; Stojanov, S.; Shin, Y.S.; Renner, E.D.; Kery, A.; Zellerer, S.; Belohradsky, B.H. Identification of a novel mevalonate kinase gene mutation in combination with the common MVK V377I substitution and the low-penetrance TNFRSF1A R92Q mutation (2005), Eur. J. Hum. Genet., 13, 510-512.
[Qiu 2006] Qiu, Y.; Li, D. Bifunctional inhibitors of mevalonate kinase and mevalonate 5-diphosphate decarboxylase (2006), Org. Lett., 8, 1013-1016.
[Andreassi 2007] Andreassi, J.L.; Bilder, P.W.; Vetting, M.W.; Roderick, S.L.; Leyh, T.S. Crystal structure of the Streptococcus pneumoniae mevalonate kinase in complex with diphosphomevalonate (2007), Protein Sci., 16, 983-989.
[Tang 2006] Tang, W.; Newton, R.J. Mevalonate kinase activity during different stages of plant regeneration from nodular callus cultures in white pine (Pinus strobus) (2006), Tree Physiol., 26, 195-200.
[Kone-Paut 2007] Kone-Paut, I.; Sanchez, E.; Le Quellec, A.; Manna, R.; Touitou, I. Autoinflammatory gene mutations in Behcet's disease (2007), Ann. Rheum. Dis., 66, 832-834.
[Murphy 2007] Murphy, C.; Murray, A.M.; Meaney, S.; Gafvels, M. Regulation by SREBP-2 defines a potential link between isoprenoid and adenosylcobalamin metabolism (2007), Biochem. Biophys. Res. Commun., 355, 359-364.
[Fu 2008] Fu, Z.; Voynova, N.E.; Herdendorf, T.J.; Miziorko, H.M.; Kim, J.J. Biochemical and structural basis for feedback inhibition of mevalonate kinase and isoprenoid metabolism (2008), Biochemistry, 47, 3715-3724.
[Chu 2007] Chu, X.; Yu, W.; Wu, L.; Liu, X.; Li, N.; Li, D. Effect of a disulfide bond on mevalonate kinase (2007), Biochim. Biophys. Acta, 1774, 1571-1581.
[Kuijk 2008] Kuijk, L.M.; Beekman, J.M.; Koster, J.; Waterham, H.R.; Frenkel, J.; Coffer, P.J. HMG-CoA reductase inhibition induces IL-1beta release through Rac1/PI3K/PKB-dependent caspase-1 activation (2008), Blood, 112, 3563-3573.
[Topaloglu 2008] Topaloglu, R.; Ayaz, N.A.; Waterham, H.R.; Yuece, A.; Gumruk, F.; Sanal, O. Hyperimmunoglobulinemia D and periodic fever syndrome; treatment with etanercept and follow-up (2008), Clin. Rheumatol., 27, 1317-1320.
[Schirra 2007] Schirra, F.; Richards, S.M.; Sullivan, D.A. Androgen influence on cholesterogenic enzyme mRNA levels in the mouse meibomian gland (2007), Curr. Eye Res., 32, 393-398.
[Ikeda 2008] Ikeda, S.; Nakamura, K.; Kogure, K.; Omori, Y.; Yamashita, S.; Kubota, K.; Mizutani, T.; Miyamoto, K.; Minegishi, T. Effect of estrogen on the expression of luteinizing hormone-human chorionic gonadotropin receptor messenger ribonucleic acid in cultured rat granulosa cells (2008), Endocrinology, 149, 1524-1533.
[Sornsakrin 2008] Sornsakrin, M.; Wenner, K.; Ganschow, R. B cell cytopenia in two brothers with hyper-IgD and periodic fever syndrome (2008), Eur. J. Pediatr., 168, 825-831.
[Nair 2008] Nair, A.K.; Young, M.A.; Menon, K.M. Regulation of luteinizing hormone receptor mRNA expression by mevalonate kinase - role of the catalytic center in mRNA recognition (2008), FEBS J., 275, 3397-3407.
[Breton Martinez 2007] Breton Martinez, J.R.; Canovas Martinez, A.; Casana Perez, S.; Escriba Alepuz, J.; Gimenez Vazquez, F. Mevalonic aciduria: report of two cases (2007), J. Inherit. Metab. Dis., 30, 829.
[Hager 2007] Hager, E.J.; Tse, H.M.; Piganelli, J.D.; Gupta, M.; Baetscher, M.; Tse, T.E.; Pappu, A.S.; Steiner, R.D.; Hoffmann, G.F.; Gibson, K.M. Deletion of a single mevalonate kinase (Mvk) allele yields a murine model of hyper-IgD syndrome (2007), J. Inherit. Metab. Dis., 30, 888-895.
[van der hilst 2008] van der hilst, J.C.H.; Kluve-Beckerman, B.; Bodar, E.J.; van der Meer, J.W.M.; Drenth, J.P.H.; Simon, A. Lovastatin inhibits formation of AA amyloid (2008), J. Leukocyte Biol., 83, 1295-1299.
[Anthony 2008] Anthony, J.R.; Anthony, L.C.; Nowroozi, F.; Kwon, G.; Newman, J.D.; Keasling, J.D. Optimization of the mevalonate-based isoprenoid biosynthetic pathway in Escherichia coli for production of the anti-malarial drug precursor amorpha-4,11-diene (2008), Metab. Eng., 11, 13-19.
[Wang 2007] Wang, L.; Nair, A.K.; Menon, K.M. Ribonucleic acid binding protein-mediated regulation of luteinizing hormone receptor expression in granulosa cells: relationship to sterol metabolism (2007), Mol. Endocrinol., 21, 2233-2241.
[Marcuzzi 2008] Marcuzzi, A.; Pontillo, A.; De Leo, L.; Tommasini, A.; Decorti, G.; Not, T.; Ventura, A. Natural isoprenoids are able to reduce inflammation in a mouse model of mevalonate kinase deficiency (2008), Pediatr. Res., 64, 177-182.
[Nevyjel 2007] Nevyjel, M.; Pontillo, A.; Calligaris, L.; Tommasini, A.; DOsualdo, A.; Waterham, H.R.; Granzotto, M.; Crovella, S.; Barbi, E.; Ventura, A. Diagnostics and therapeutic insights in a severe case of mevalonate kinase deficiency (2007), Pediatrics, 119, e523-e527.
[Ammouri 2007] Ammouri, W.; Cuisset, L.; Rouaghe, S.; Rolland, M.; Delpech, M.; Grateau, G.; Ravet, N. Diagnostic value of serum immunoglobulinaemia D level in patients with a clinical suspicion of hyper IgD syndrome (2007), Rheumatology, 46, 1597-1600.
[Lequerre 2007] Lequerre, T.; Vittecoq, O.; Pouplin, S.; Klemmer, N.; Mejjad, O.; Daragon, A.; Prieur, A.M.; Le Loet, X. Mevalonate kinase deficiency syndrome with structural damage responsive to anakinra (2007), Rheumatology, 46, 1860-1862.
[Potter 1997b] Potter, D.; Miziorko, H.M. Identification of catalytic residues in human mevalonate kinase (1997), J. Biol. Chem., 272, 25449-25454.
[Kudoh 2009] Kudoh, T.; Park, C.S.; Lefurgy, S.T.; Sun, M.; Michels, T.; Leyh, T.S.; Silverman, R.B. Mevalonate analogues as substrates of enzymes in the isoprenoid biosynthetic pathway of Streptococcus pneumoniae (2009), Bioorg. Med. Chem., 18, 1124-1134.
[Takase 2009] Takase, H.; Yano, S.; Yamaguchi, T.; Kanazawa, I.; Hayashi, K.; Yamamoto, M.; Yamauchi, M.; Sugimoto, T. Parathyroid hormone upregulates BMP-2 mRNA expression through mevalonate kinase and Rho kinase inhibition in osteoblastic MC3T3-E1 cells (2009), Horm. Metab. Res., 41, 861-865.
[Steichen 2009] Steichen, O.; van der Hilst, J.; Simon, A.; Cuisset, L.; Grateau, G. A clinical criterion to exclude the hyperimmunoglobulin D syndrome (mild mevalonate kinase deficiency) in patients with recurrent fever (2009), J. Rheumatol., 36, 1677-1681.
[Zhuang 2012] Zhuang, N.; Seo, K.H.; Chen, C.; Zhou, J.; Kim, S.W.; Lee, K.H. Crystallization and preliminary X-ray diffraction analysis of mevalonate kinase from Methanosarcina mazei (2012), Acta Crystallogr. Sect. F, 68, 1560-1563.
[Primak 2011] Primak, Y.A.; Du, M.; Miller, M.C.; Wells, D.H.; Nielsen, A.T.; Weyler, W.; Beck, Z.Q. Characterization of a feedback-resistant mevalonate kinase from the archaeon Methanosarcina mazei (2011), Appl. Environ. Microbiol., 77, 7772-7778.
[Nishimura 2013] Nishimura, H.; Azami, Y.; Miyagawa, M.; Hashimoto, C.; Yoshimura, T.; Hemmi, H. Biochemical evidence supporting the presence of the classical mevalonate pathway in the thermoacidophilic archaeon Sulfolobus solfataricus (2013), J. Biochem., 153, 415-420.
[Yang 2002] Yang, D.; Shipman, L.W.; Roessner, C.A.; Scott, A.I.; Sacchettini, J.C. Structure of the Methanococcus jannaschii mevalonate kinase, a member of the GHMP kinase superfamily (2002), J. Biol. Chem., 277, 9462-9467.
[Kumari 2015] Kumari, U.; Vishwakarma, R.K.; Sonawane, P.; Abbassi, S.; Khan, B.M. Biochemical characterization of recombinant mevalonate kinase from Bacopa monniera (2015), Int. J. Biol. Macromol., 72, 776-783.
[Nyati 2015] Nyati, P.; Rivera-Perez, C.; Noriega, F.G. Negative feedbacks by isoprenoids on a mevalonate kinase expressed in the corpora allata of mosquitoes (2015), PLoS ONE, 10, e0143107.
[Ferreira 2016] Ferreira, E.R.; Horjales, E.; Bonfim-Melo, A.; Cortez, C.; da Silva, C.V.; De Groote, M.; Sobreira, T.J.; Cruz, M.C.; Lima, F.M.; Cordero, E.M.; Yoshida, N.; da Silveira, J.F.; Mortara, R.A.; Bahia, D. Unique behavior of Trypanosoma cruzi mevalonate kinase: A conserved glycosomal enzyme involved in host cell invasion and signaling (2016), Sci. Rep., 6, 24610.
[Chen 2017] Chen, Q.; Yan, J.; Meng, X.; Xu, F.; Zhang, W.; Liao, Y.; Qu, J. Molecular cloning, characterization, and functional analysis of acetyl-CoA C-acetyltransferase and mevalonate kinase genes involved in terpene trilactone biosynthesis from Ginkgo biloba (2017), Molecules, 22, 74 .
[Li 2020] Li, M.; Min, W.; Wang, J.; Wang, L.; Li, Y.; Zhou, N.; Yang, Z.; Qian, Q. Effects of mevalonate kinase interference on cell differentiation, apoptosis, prenylation and geranylgeranylation of human keratinocytes are attenuated by farnesyl pyrophosphate or geranylgeranyl pyrophosphate (2020), Exp. Therap. Med., 19, 2861-2870 .
[Bahia 2017] Bahia, D. A new trick for a conserved enzyme Mevalonate kinase, a glycosomal enzyme, can be secreted by Trypanosoma cruzi and modulate cell invasion and signaling. Is it another moonlighting enzyme? (2017), Front. Cell. Infect. Microbiol., 7, 426 .
[Duarte 2018] Duarte, D.P.; Ferreira, E.R.; Lima, F.M.; Batista, F.; De Groote, M.; Horjales, E.; Miletti, L.C.; Bahia, D. Molecular characterization of Trypanosoma evansi mevalonate kinase (TeMVK) (2018), Front. Cell. Infect. Microbiol., 8, 223 .
[Glinos 2018] Glinos, G.; Pastar, I.; Giubellino, A.; Tomic-Canic, M.; Miteva, M.; Stone, R. Novel mevalonate kinase missense mutation in a patient with disseminated superficial actinic porokeratosis (2018), JAAD Case Rep., 4, 340-343 .
[Miller 2018] Miller, B.R.; Kung, Y. Structural insight into substrate and product binding in an archaeal mevalonate kinase (2018), PLoS ONE, 13, e0208419 .